Relations of Homo sapiens SAP30-DT in Comparative Toxicogenomics Database, through Pathway Commons

SAP30-DT is affected by BKM120 [PMID 36139627]; acrylamide [PMID 32763439]; sotorasib [PMID 36139627]; trametinib [PMID 36139627].